Pathway: lipid IV(A) biosynthesis
Organism: Psychrobacter sp. (strain PRwf-1)

Class: Glycolipid biosynthesis

Sub-pathway: lipid IV(A) from (3R)-3-hydroxytetradecanoyl-[acyl-carrier-protein] and UDP-N-acetyl-alpha-D-glucosamine
Step 1 of 6: Acyl-[acyl-carrier-protein]--UDP-N-acetylglucosamine O-acyltransferase, gene lpxA (PsycPRwf_1793), UniProt A5WGE2, EC 2.3.1.129
  a (3R)-hydroxyacyl-[ACP] + UDP-N-acetyl-alpha-D-glucosamine = a UDP-3-O-[(3R)-3-hydroxyacyl]-N-acetyl-alpha-D-glucosamine + holo-[ACP] [RHEA:67812]
  Location: Cytoplasm
  Function: Involved in the biosynthesis of lipid A, a phosphorylated glycolipid that anchors the lipopolysaccharide to the outer membrane of the cell.
  Evidence for the pathway: by sequence model
Step 2 of 6: UDP-3-O-acyl-N-acetylglucosamine deacetylase, gene lpxC (PsycPRwf_0530), UniProt A5WCU4, EC 3.5.1.108
  a UDP-3-O-[(3R)-3-hydroxyacyl]-N-acetyl-alpha-D-glucosamine + H2O = a UDP-3-O-[(3R)-3-hydroxyacyl]-alpha-D-glucosamine + acetate [RHEA:67816]
  Cofactors: Zn(2+)
  Evidence for the pathway: by sequence model
